The Sec61B Ca2+ Channel (Sec61B) Family (TC 1.A.156)

Transporter Classification Database family. Class 1: Channels/Pores; subclass 1.A: α-Type Channels. 3 transport systems.

1.A.156.1.1  Sec61β (Sec61B) of 95 aas with one C-terminal TMS. Platelet hyperreactivity increases the risk of cardiovascular thrombosis in diabetes and failure of antiplatelet drug therapies. Elevated basal and agonist-induced calcium flux is a fundamental cause of platelet hyperreactivity in diabetes. Using a high-sensitivity, unbiased proteomic platform, Kong et al. 2025 consistently detected over 2,400 intracellular proteins and identified proteins that were differentially released by platelets in type 2 diabetes. They found that SEC61 translocon subunit β (SEC61B) was increased in platelets from humans and mice with hyperglycemia and in megakaryocytes from mice with hyperglycemia. SEC61 is known to act as an endoplasmic reticulum (ER) calcium leak channel in nucleated cells (Kong et al. 2025). Using HEK293 cells, SEC61B overexpression increased calcium flux into the cytosol and decreased protein synthesis. Concordantly, platelets in hyperglycemic mice mobilized more calcium and had decreased protein synthesis. Platelets in both humans and mice with hyperglycemia had increased ER stress. ER stress induced the expression of platelet SEC61B and increased cytosolic calcium. Inhibition of SEC61 with anisomycin decreased platelet calcium flux and inhibited platelet aggregation in vitro and in vivo (Kong et al. 2025).
Example: Sec61β of Homo sapiens
Substrates: calcium(2+)
Protein: SEC61B (P60468) - Protein transport protein Sec61 subunit beta - Homo sapiens (Human) - 1 TMS - Endoplasmic reticulum membrane / Single-pass membrane protein
Structures: 4cg5, 6W6L
Pfam: PF03911

1.A.156.1.2  SecB of 88 aas with 1 C-terminal TMS.
Example: Sec61B of Amoeboaphelidium occidentale
Substrates: calcium(2+)
Protein: KAI3659980.1 - hypothetical protein MP638_000028 - Amoeboaphelidium occidentale - 1 TMS

1.A.156.1.3  Sec61β (Sec61B) of 100 aas and 1 C-terminal TMS.
Example: Sec 61B of Taeniopygia guttata (Zebra finch) (Poephila guttata)
Substrates: calcium(2+)
Protein: KAF8502398.1 - Sec61beta family-domain-containing protein - Gautieria morchelliformis - 1 TMS